EC 3.4.21.5: thrombin (BRENDA) (part 2 of 14)
Reaction: selective cleavage of Arg-/-Gly bonds in fibrinogen to form fibrin and release fibrinopeptides A and B

Protein (continued):
- further papers [Schaden 2010, Squizzato 2009, Gandhi 2009, Petrera 2009, Niu 2009, Gandhi 2010, Gambaryan 2010, Sarilla 2010, Nicolaes 2010, Chen 2010, Bae 2010a, Nicolotti 2010, Nilsson 2009, Lu 2010, Muley 2010, Baum 2009, Cuerrier 2009, Thevenet 2009, Werthmann 2009, Adjemian 2010, Wang 2009, Argueelles 2010, Robert 2009, Papareddy 2010, Grade 2010]
- further papers [Zheng 2010, Leoncini 2009, Bae 2010b, Christersson 2010, Osipov 2010, Russo Krauss 2010, Zavyalova 2012, Kasetty 2011, Wu 2011, Dangwal 2011, Kawanami 2011, Siles 2011, Choi 2011, Hsu 2011, Marino 2010, Burch 2010, Delekta 2010, Lin 2011, Kerk 2010, Kwong 2010, Koh 2011, Liu 2010, Liu 2015, Newell-Caito 2012, Winquist 2013]
- further papers [Zhang 2014, Gallwitz 2012, Zavyalova 2015]
- Long Evans rats; Rattus norvegicus [Parrales 2011]
- Yucatan pig; Sus scrofa [Osipov 2009]
- adult Sprague-Dawley rats; Rattus norvegicus [Rowe 2007]
- comercial preparation; Homo sapiens [Nogami 2005a]
- commercial preparation; Homo sapiens, Bos taurus [Zhang 2005, Hu 2009a, Kang 2008, Liao 2009]
- commercial product; Homo sapiens, Rattus norvegicus [Rahgozar 2008, Chao 2009, Centi 2008, Choi 2008, Huang 2009, Bae 2009a]
- enzyme from platelet-poor plasma of 2 humans with congenital afibrinogenemia, termed MC and KU; Homo sapiens [de Bosch 2002]
- gamma-thrombin, commercial preparation; Homo sapiens [Okumura 2009]
- human mutant with homozygous dysprothrombinemia with a low level of coagulation activity, prothrombin Perija; Homo sapiens [Sekine 2002]
- isoform alpha-thrombin; Homo sapiens [Cho 2008]
- patients with acute ST-segment elevation myocardial infarction; Homo sapiens [Huisse 2009]
- patients with first spontaneous venous thromboembolism; Homo sapiens [Eichinger 2008]
- patients with heparin-induced thrombocytopenia; Homo sapiens [Curzio 2008]
- prothrombin; Homo sapiens [Buchanan 2001]
- recombinant prethrombin-2; Homo sapiens [Yonemura 2004]
- salmon; Salmo salar [Michaud 2002]
- thrombin and anhydrothrombin chemically modified by glycine ethyl ester; Homo sapiens [Hosokawa 2005]
- unilateral total knee arthroplasty patients; Homo sapiens [Kashyap 2009]
- F2 (P00734); Homo sapiens [De Cristofaro 2004, Guimaraes 2002, Johnson 2005, Carter 2004, Pineda 2004b, Carter 2005, Lima 2009, Malovichko 2013, Dolot 2018]
- F2 (P00734) (commercial preparation); Homo sapiens [De Filippis 2005]
- F2 (P00734) (prothrombin); Homo sapiens [Robertson 2016, Chahal 2015, Arumugam 2016]
- F2 (P00735); Bos taurus [Dullweber 2001]
- F2 (P00735) (prothrombin); Bos taurus [Plavsa 2018]
- Q5I2C5; Deinagkistrodon acutus [Li 2018]

Reaction and mechanism:
- selective cleavage of Arg-/-Gly bonds in fibrinogen to form fibrin and release fibrinopeptides A and B (Asp189 is involved in substrate recognition); Homo sapiens [Prasad 2004]
- selective cleavage of Arg-/-Gly bonds in fibrinogen to form fibrin and release fibrinopeptides A and B (active site and P1' interactions, overview); Homo sapiens [Recacha 2000]
- selective cleavage of Arg-/-Gly bonds in fibrinogen to form fibrin and release fibrinopeptides A and B (catalytic tetrad, composed of His57, Asp102, Ser195, and Ser214, at the bottom of a canyon-like cleft shaping the catalytic pocket, further regulation of specificity by recognition domains along with insertion loops); Homo sapiens [De Cristofaro 2003b]
- selective cleavage of Arg-/-Gly bonds in fibrinogen to form fibrin and release fibrinopeptides A and B (mechanism, modeling); Homo sapiens [Myles 2002]
- selective cleavage of Arg-/-Gly bonds in fibrinogen to form fibrin and release fibrinopeptides A and B (reaction mechanism, substrate binding, preference at positions P1-P4, molecular modeling of enzyme-substrate complex); Homo sapiens [Backes 2000]
- selective cleavage of Arg-/-Gly bonds in fibrinogen to form fibrin and release fibrinopeptides A and B (serine protease); Homo sapiens [Lopez 2003]
- selective cleavage of Arg-/-Gly bonds in fibrinogen to form fibrin and release fibrinopeptides A and B (serine protease, for substrate binding P1 and P2 residues must be compatible with the geometry and chemistry of S1 and S2 specificity sites in thrombin, a glycine in P5 position is necessary for conserved substrate conformation, the hydrophobic residues, which occupy the aryl binding site of the enzyme determine the substrate conformation further away from the catalytic residues); Homo sapiens [Sadasivan 2000]
- selective cleavage of Arg-/-Gly bonds in fibrinogen to form fibrin and release fibrinopeptides A and B (serine protease, mechanism and substrate binding); Homo sapiens [Skordalakes 2001]
- selective cleavage of Arg-/-Gly bonds in fibrinogen to form fibrin and release fibrinopeptides A and B (two active site loops, residues 214-222 and residues 126-132, undergo decreases in solvent accessibility due to steric contacts with substrate. Two regions outside the active site undergo solvent protection upon substrate binding); Homo sapiens, Bos taurus [Croy 2004]

Natural substrates and products:
- Na+ binding to thrombin is an interaction at the basis of the procoagulant and prothrombotic roles of the enzyme in the blood; Homo sapiens [Gianni 2007]
- a hirudin-like pentapeptide from the COOH terminus of factor Va heavy chain regulates the rate and pathway for prothrombin activation, prothrombinase complex regultion, overview; Homo sapiens [Bukys 2006]
- both thrombin and thrombin receptor agonist peptide enhance the permeability barrier of HPAEC cells, both exhibit a potent barrier protective effect when cells are treated with inactive mutant S195A of protein C prior to stimulation. Thrombin exhibits a potent cytoprotective activity in the lipopolysaccharide-induced permeability and tumor necrosis factor alpha-induced apoptosis and adhesion assays in the protein C mutant S195A treated cells. Treatment with the cholesterol depleting molecule methyl-beta-cyclodextrin eliminates the protective effect; Homo sapiens [Bae 2008]
- both thrombin and thrombin receptor agonist peptides initiate proinflammatory responses in cells. The occupancy of endothelial protein C receptor by the inactive protein C mutant S195A switches the receptor PAR-1-dependent signaling specificity of thrombin leading to thrombin inhibition of the expression of cell surface adhesion molecules CCAM-I, ICAM-I and E-selectin as well as the binding of neutrophils to tumor necrosis factor alpha-activated endothelial cells. Both thrombin and thrombin receptor agonist peptides activate Rac I and inhibit the activation of RhoA and nuclear factor kappaB pathways in response to tumor necrosis factor alpha in cells pretreated with protein C mutant S195A; Homo sapiens [Bae 2009b]
- enzyme deficienxy leads to umbilical cord bleeding at birth, development of hematoma, diminished vitamin K-dependent clotting factor, thrombocytopenia, and at least to lethal retroperitoneal bleeding; Homo sapiens [de Bosch 2002]
- enzyme exerts pro-inflammatory and profibrotic effects via proteolytic activation of the major thrombin receptor; Homo sapiens [Chambers 2000]
- enzyme is important in blood coagulation; Homo sapiens [Backes 2000]
- enzyme plays a pivotal role in hemostasis, thrombosis, cell differentiation, and is involved in the activation of many cell types and platelets; Homo sapiens [De Cristofaro 2003b]
- enzyme stimulates a marked increase in inositol phosphate accumulation, which is fully mimicked by a selective PAR1 activating peptide. Mitogenic effect of enzyme involves activation of PDGF or EGF receptors and a Gi/o-dependent activation of phosphoinositide 3-kinase. Enzyme stimulates phosphatidylinositol-3,4,5-triphosphate mass accumulation; Bos taurus [Walker 2005]
- enzyme stimulates platelets and exposure of phosphatidylserine on the external surface; Homo sapiens, Salmo salar [Michaud 2002]
- following activation of platelets by thrombin, 26 proteins exhibit statistically significant differences. Deregulated proteins include proteins of the coagulation system and integrin signalling; Sus scrofa [Esteso 2008]
- in cell cultures of HUVEC and HPAEC cells, low concentrations of thrombin or of receptor PAR-1 agonist peptide induce significant anti-inflammatory activities. Relatively high concentration of thrombin or of PAR-1 agonist peptide show pro-inflammatory activities. The direct anti-inflammatory effects of low concentrations of thrombin are dependent on the activation of PAR-1 and PI3 kinase; Homo sapiens [Bae 2009a]
- nestin gene expression is regulated by the thrombin-mediated transactivation of EGFR in serum-deprived primary cultures of vascular smooth muscle cells. Upon binding of thrombin, regulator PAR-1 induces c-Src resulting in direct intracellular phosphorylation of EGFR and in the extracellular activation of the matrix metalloprotease MMP-2-mediated shedding of HB-epidermal growth factor; Rattus norvegicus [Huang 2009]
- the ligand occupancy of endothelial protein C receptor by caveolin-1 switches the protease-activated receptor 1-dependent signaling specificity of thrombin from a permeability-enhancing to a barrier-protective response in endothelial cells, overview; Homo sapiens [Bae 2007]
- the presence of thrombin induces a significant increase in matrix metalloprotease-9 activity and also increases its mRNA expression in primary astrocytes. Thrombin-induced matrix metalloprotease-9 production is inhibited by the selective inhibitor of protease-activated receptor PAR-1, SCH 79797 and by PDS98059; Rattus norvegicus [Choi 2008]
- thrombin is a multifunctional trypsin-like protease that plays a role in the blood coagulation system, stimulates platelet aggregation, and promotes its own generation through the activation of factor XI and cofactors V and VII; Bos taurus [Iyaguchi 2007]
- thrombin is generated by proteolysis of its precursor prothrombin at sites of injury; Homo sapiens [Pu 2009]

References:
[Recacha 2000] Recacha, R.; Costanzo, M.J.; Maryanoff, B.E.; Carson, M.; DeLucas, L.; Chattopadhyay, D. Structure of human alpha-thrombin complexed with RWJ-51438 at 1.7 A: unusual perturbation of the 60A-60I insertion loop (2000), Acta Crystallogr. Sect. D, 56, 1395-1400.
[Myles 2002] Myles, T.; Yun, T.H.; Leung, L.L. Structural requirements for the activation of human factor VIII by thrombin (2002), Blood, 100, 2820-2826.
[Chambers 2000] Chambers, R.C.; Leoni, P.; Blanc-Brude, O.P.; Wembridge, D.E.; Laurent, G.J. Thrombin is a potent inducer of connective tissue growth factor production via proteolytic activation of protease-activated receptor-1 (2000), J. Biol. Chem., 275, 35584-35591.
[Sadasivan 2000] Sadasivan, C.; Yee, V.C. Interaction of the factor XIII activation peptide with alpha-thrombin. Crystal structure of its enzyme-substrate analog complex (2000), J. Biol. Chem., 275, 36942-36948.
[Prasad 2004] Prasad, S.; Cantwell, A.M.; Bush, L.A.; Shih, P.; Xu, H.; Di Cera, E. Residue Asp-189 controls both substrate binding and the monovalent cation specificity of thrombin (2004), J. Biol. Chem., 279, 10103-10108.
[De Cristofaro 2004] De Cristofaro, R.; Akhavan, S.; Altomare, C.; Carotti, A.; Peyvandi, F.; Mannucci, P.M. A natural prothrombin mutant reveals an unexpected influence of A-chain structure on the activity of human alpha-thrombin (2004), J. Biol. Chem., 279, 13035-13043.
[Lopez 2003] Lopez, M.; Mende, K.; Steinmetzer, T.; Nowak, G. Cloning, purification and biochemical characterization of dipetarudin, a new chimeric thrombin inhibitor (2003), J. Chromatogr. B, 786, 73-80.
[Guimaraes 2002] Guimaraes, C.R.W.; Bicca de Alencastro, R. Thrombin inhibition by novel benzamidine derivatives: a free-energy perturbation study (2002), J. Med. Chem., 45, 4995-5004.
[Skordalakes 2001] Skordalakes, E.; Dodson, G.G.; Green, D.S.; Goodwin, C.A.; Scully, M.F.; Hudson, H.R.; Kakkar, V.V.; Deadman, J.J. Inhibition of human alpha-thrombin by a phosphonate tripeptide proceeds via a metastable pentacoordinated phosphorus intermediate (2001), J. Mol. Biol., 311, 549-555.
[Dullweber 2001] Dullweber, F.; Stubbs, M.T.; Musil, D.; Sturzebecher, J.; Klebe, G. Factorising ligand affinity: a combined thermodynamic and crystallographic study of trypsin and thrombin inhibition (2001), J. Mol. Biol., 313, 593-614.
[De Cristofaro 2003b] De Cristofaro, R.; De Candia, E. Thrombin domains: structure, function and interaction with platelet receptors (2003), J. Thromb. Thrombolysis, 15, 151-163.
[Backes 2000] Backes, B.J.; Harris, J.L.; Leonetti, F.; Craik, C.S.; Ellman, J.A. Synthesis of positional-scanning libraries of fluorogenic peptide substrates to define the extended substrate specificity of plasmin and thrombin (2000), Nat. Biotechnol., 18, 187-193.
[Buchanan 2001] Buchanan, M.R.; Maclean, G.A.; Brister, S.J. Selective and sustained inhibition of surface-bound thrombin activity by intimatan/heparin cofactor II and its relevance to assessing systemic anticoagulation in vivo, ex vivo and in vitro (2001), Thromb. Haemost., 86, 909-913.
[Sekine 2002] Sekine, O.; Sugo, T.; Ebisawa, K.; Umeyama, H.; Iwahana, H.; Ruiz-Saez, A.; de Bosch, N.; Matsudai, M. Substitution of Gly-548 to Ala in the substrate binding pocket of prothrombin Perija leads to the loss of thrombin proteolytic activity (2002), Thromb. Haemost., 87, 282-287.
[de Bosch 2002] de Bosch, N.B.; Mosesson, M.W.; Ruiz-Saez, A.; Echenagucia, M.; Rodriguez-Lemoin, A. Inhibition of thrombin generation in plasma by fibrin formation (antithrombin I) (2002), Thromb. Haemost., 88, 253-258.
[Michaud 2002] Michaud, S.E.; Wang, L.Z.; Korde, N.; Bucki, R.; Randhawa, P.K.; Pastore, J.J.; Falet, H.; Hoffmeister, K.; Kuuse, R.; Uibo, R.; Herod, J.; Sawyer, E.; Janmey, P.A. Purification of salmon thrombin and its potential as an alternative to mammalian thrombins in fibrin sealants (2002), Thromb. Res., 107, 245-254.
[De Filippis 2005] De Filippis, V.; De Dea, E.; Lucatello, F.; Frasson, R. Effect of Na+ binding on the conformation, stability and molecular recognition properties of thrombin (2005), Biochem. J., 390, 485-492.
[Johnson 2005] Johnson, D.J.; Adams, T.E.; Li, W.; Huntington, J.A. Crystal structure of wild-type human thrombin in the Na+-free state (2005), Biochem. J., 392, 21-28.
[Walker 2005] Walker, T.R.; Cadwallader, K.A.; MacKinnon, A.; Chilvers, E.R. Thrombin induces DNA synthesis and phosphoinositide hydrolysis in airway smooth muscle by activation of distinct receptors (2005), Biochem. Pharmacol., 70, 959-967.
[Croy 2004] Croy, C.H.; Koeppe, J.R.; Bergqvist, S.; Komives, E.A. Allosteric changes in solvent accessibility observed in thrombin upon active site occupation (2004), Biochemistry, 43, 5246-5255.
[Nogami 2005a] Nogami, K.; Zhou, Q.; Wakabayashi, H.; Fay, P.J. Thrombin-catalyzed activation of factor VIII with His substituted for Arg372 at the P1 site (2005), Blood, 105, 4362-4368.
[Zhang 2005] Zhang, D.; Kovach, I.M. Full and partial deuterium solvent isotope effect studies of alpha-thrombin-catalyzed reactions of natural substrates (2005), J. Am. Chem. Soc., 127, 3760-3766.
[Yonemura 2004] Yonemura, H.; Imamura, T.; Soejima, K.; Nakahara, Y.; Morikawa, W.; Ushio, Y.; Kamachi, Y.; Nakatake, H.; Sugawara, K.; Nakagaki, T.; Nozaki, C. Preparation of recombinant alpha-thrombin: high-level expression of recombinant human prethrombin-2 and its activation by recombinant ecarin (2004), J. Biochem., 135, 577-582.
[Carter 2004] Carter, W.J.; Myles, T.; Gibbs, C.S.; Leung, L.L.; Huntington, J.A. Crystal structure of anticoagulant thrombin variant E217K provides insights into thrombin allostery (2004), J. Biol. Chem., 279, 26387-26394.
[Pineda 2004b] Pineda, A.O.; Chen, Z.W.; Caccia, S.; Cantwell, A.M.; Savvides, S.N.; Waksman, G.; Mathews, F.S.; Di Cera, E. The anticoagulant thrombin mutant W215A/E217A has a collapsed primary specificity pocket (2004), J. Biol. Chem., 279, 39824-39828.
[Carter 2005] Carter, W.J.; Cama, E.; Huntington, J.A. Crystal structure of thrombin bound to heparin (2005), J. Biol. Chem., 280, 2745-2749.
[Hosokawa 2005] Hosokawa, K.; Ohnishi, T.; Kawakami, A.; Wakabayashi, S.; Koide, T. Chemically modified thrombin and anhydrothrombin that differentiate macromolecular substrates of thrombin (2005), J. Thromb. Haemost., 3, 2703-2711.
[Rowe 2007] Rowe, S.L.; Lee, S.; Stegemann, J.P. Influence of thrombin concentration on the mechanical and morphological properties of cell-seeded fibrin hydrogels (2007), Acta Biomater., 3, 59-67.
[Gianni 2007] Gianni, S.; Ivarsson, Y.; Bah, A.; Bush-Pelc, L.A.; Di Cera, E. Mechanism of Na+ binding to thrombin resolved by ultra-rapid kinetics (2007), Biophys. Chem., 131, 111-114.
[Bae 2007] Bae, J.S.; Yang, L.; Manithody, C.; Rezaie, A.R. The ligand occupancy of endothelial protein C receptor switches the protease-activated receptor 1-dependent signaling specificity of thrombin from a permeability-enhancing to a barrier-protective response in endothelial cells (2007), Blood, 110, 3909-3916.
[Bukys 2006] Bukys, M.A.; Kim, P.Y.; Nesheim, M.E.; Kalafatis, M. A control switch for prothrombinase: characterization of a hirudin-like pentapeptide from the COOH terminus of factor Va heavy chain that regulates the rate and pathway for prothrombin activation (2006), J. Biol. Chem., 281, 39194-39204.
[Iyaguchi 2007] Iyaguchi, D.; Yao, M.; Watanabe, N.; Tanaka, I.; Toyota, E. Crystallization and preliminary x-ray studies of the unliganded wild-type bovine thrombin (2007), Protein Pept. Lett., 14, 923-924.
[Hu 2009a] Hu, J.; Zheng, P.C.; Jiang, J.H.; Shen, G.L.; Yu, R.Q.; Liu, G.K. Electrostatic interaction based approach to thrombin detection by surface-enhanced Raman spectroscopy (2009), Anal. Chem., 81, 87-93.
[Osipov 2009] Osipov, R.M.; Bianchi, C.; Clements, R.T.; Feng, J.; Liu, Y.; Xu, S.H.; Robich, M.P.; Wagstaff, J.; Sellke, F.W. Thrombin fragment (TP508) decreases myocardial infarction and apoptosis after ischemia reperfusion injury (2009), Ann. Thorac. Surg., 87, 786-793.
[Rahgozar 2008] Rahgozar, S.; Giannakopoulos, B.; Yan, X.; Wei, J.; Cheng Qi, J.; Gemmell, R.; Krilis, S.A. beta2-Glycoprotein I protects thrombin from inhibition by heparin cofactor II: potentiation of this effect in the presence of anti-beta2-glycoprotein I autoantibodies (2008), Arthritis Rheum., 58, 1146-1155.
[Kang 2008] Kang, Y.; Feng, K.J.; Chen, J.W.; Jiang, J.H.; Shen, G.L.; Yu, R.Q. Electrochemical detection of thrombin by sandwich approach using antibody and aptamer (2008), Bioelectrochemistry, 73, 76-81.
[Chao 2009] Chao, J.; Huang, W.Y.; Wang, J.; Xiao, S.J.; Tang, Y.C.; Liu, J.N. Click-chemistry-conjugated oligo-angiomax in the two-dimensional DNA lattice and its interaction with thrombin (2009), Biomacromolecules, 10, 877-883.
[Centi 2008] Centi, S.; Messina, G.; Tombelli, S.; Palchetti, I.; Mascini, M. Different approaches for the detection of thrombin by an electrochemical aptamer-based assay coupled to magnetic beads (2008), Biosens. Bioelectron., 23, 1602-1609.
[Choi 2008] Choi, M.S.; Kim, Y.E.; Lee, W.J.; Choi, J.W.; Park, G.H.; Kim, S.D.; Jeon, S.J.; Go, H.S.; Shin, S.M.; Kim, W.K.; Shin, C.Y.; Ko, K.H. Activation of protease-activated receptor1 mediates induction of matrix metalloproteinase-9 by thrombin in rat primary astrocytes (2008), Brain Res. Bull., 76, 368-375.
[Huang 2009] Huang, Y.L.; Shi, G.Y.; Lee, H.; Jiang, M.J.; Huang, B.M.; Wu, H.L.; Yang, H.Y. Thrombin induces nestin expression via the transactivation of EGFR signalings in rat vascular smooth muscle cells (2009), Cell. Signal., 21, 954-968.
[Eichinger 2008] Eichinger, S.; Hron, G.; Kollars, M.; Kyrle, P.A. Prediction of recurrent venous thromboembolism by endogenous thrombin potential and D-dimer (2008), Clin. Chem., 54, 2042-2048.
[Okumura 2009] Okumura, N.; Haneishi, A.; Terasawa, F. Citrullinated fibrinogen shows defects in FPA and FPB release and fibrin polymerization catalyzed by thrombin (2009), Clin. Chim. Acta, 401, 119-123.
[Kashyap 2009] Kashyap, V.S.; Ginsberg, J.S.; Davidson, B.L.; Comp, P.C.; Francis, C.W.; Friedman, R.J.; Huo, M.H.; Lieberman, J.R.; Muntz, J.E.; Raskob, G.E.; Clements, M.L.; Hantel, S.; Schnee, J.M.; Caprini, J.A. Oral thrombin inhibitor dabigatran etexilate vs North American enoxaparin regimen for prevention of venous thromboembolism after knee arthroplasty surgery (2009), J. Arthroplasty, 24, 1-9.
[Bae 2009a] Bae, J.S.; Kim, Y.U.; Park, M.K.; Rezaie, A.R. Concentration dependent dual effect of thrombin in endothelial cells via Par-1 and Pi3 Kinase (2009), J. Cell. Physiol., 219, 744-751.
[Liao 2009] Liao, M.; Zhou, J.; Gong, H.; Boldbaatar, D.; Shirafuji, R.; Battur, B.; Nishikawa, Y.; Fujisaki, K. Hemalin, a thrombin inhibitor isolated from a midgut cDNA library from the hard tick Haemaphysalis longicornis (2009), J. Insect Physiol., 55, 164-173.
[Esteso 2008] Esteso, G.; Mora, M.I.; Garrido, J.J.; Corrales, F.; Moreno, A. Proteomic analysis of the porcine platelet proteome and alterations induced by thrombin activation (2008), J. Proteomics, 71, 547-560.
[Curzio 2008] Curzio, K.M.; Cheng-Lai, A.; Kheyfets, V.; Sinnet, M.; Billett, H.H. A comparison of direct thrombin inhibitors in the treatment of heparin-induced thrombocytopenia: a single institution experience (2008), J. Thromb. Thrombolysis, 28, 117-123.
[Cho 2008] Cho, H.; Baker, B.R.; Wachsmann-Hogiu, S.; Pagba, C.V.; Laurence, T.A.; Lane, S.M.; Lee, L.P.; Tok, J.B. Aptamer-based SERRS sensor for thrombin detection (2008), Nano Lett., 8, 4386-4390.
[Bae 2008] Bae, J.S.; Rezaie, A.R. Protease activated receptor 1 (PAR-1) activation by thrombin is protective in human pulmonary artery endothelial cells if endothelial protein C receptor is occupied by its natural ligand (2008), Thromb. Haemost., 100, 101-109.
[Bae 2009b] Bae, J.S.; Rezaie, A.R. Thrombin inhibits nuclear factor kappaB and RhoA pathways in cytokine-stimulated vascular endothelial cells when EPCR is occupied by protein C (2009), Thromb. Haemost., 101, 513-520.
[Huisse 2009] Huisse, M.G.; Ajzenberg, N.; Feldman, L.; Guillin, M.C.; Steg, P.G. Microparticle-linked tissue factor activity and increased thrombin activity play a potential role in fibrinolysis failure in ST-segment elevation myocardial infarction (2009), Thromb. Haemost., 101, 734-740.
[Lima 2009] Lima, L.M.; Becker, C.F.; Giesel, G.M.; Marques, A.F.; Cargnelutti, M.T.; de Oliveira Neto, M.; Monteiro, R.Q.; Verli, H.; Polikarpov, I. Structural and thermodynamic analysis of thrombin:suramin interaction in solution and crystal phases (2009), Biochim. Biophys. Acta, 1794, 873-881.
[Pu 2009] Pu, J.; Yang, T. Thrombin: A potential regulator between head injury and enhanced osteogenesis (2009), Biosci. Hypotheses, 2, 326-328.
[Schaden 2010] Schaden, E.; Kozek-Langenecker, S.A. Direct thrombin inhibitors: pharmacology and application in intensive care medicine (2010), Intensive Care Med., 36, 1127-1137.
[Squizzato 2009] Squizzato, A.; Dentali, F.; Steidl, L.; Ageno, W. New direct thrombin inhibitors (2009), Intern. Emerg. Med., 4, 479-484.
[Gandhi 2009] Gandhi, P.S.; Page, M.J.; Chen, Z.; Bush-Pelc, L.; Di Cera, E. Mechanism of the anticoagulant activity of thrombin mutant W215A/E217A (2009), J. Biol. Chem., 284, 24098-24105.
[Petrera 2009] Petrera, N.S.; Stafford, A.R.; Leslie, B.A.; Kretz, C.A.; Fredenburgh, J.C.; Weitz, J.I. Long range communication between exosites 1 and 2 modulates thrombin function (2009), J. Biol. Chem., 284, 25620-25629.
[Niu 2009] Niu, W.; Chen, Z.; Bush-Pelc, L.A.; Bah, A.; Gandhi, P.S.; Di Cera, E. Mutant N143P reveals how Na+ activates thrombin (2009), J. Biol. Chem., 284, 36175-36185.
[Gandhi 2010] Gandhi, P.S.; Chen, Z.; Di Cera, E. Crystal structure of thrombin bound to the uncleaved extracellular fragment of PAR1 (2010), J. Biol. Chem., 285, 15393-15398.
[Gambaryan 2010] Gambaryan, S.; Kobsar, A.; Rukoyatkina, N.; Herterich, S.; Geiger, J.; Smolenski, A.; Lohmann, S.M.; Walter, U. Thrombin and collagen induce a feedback inhibitory signaling pathway in platelets involving dissociation of the catalytic subunit of protein kinase A from an NFkappaB-IkappaB complex (2010), J. Biol. Chem., 285, 18352-18363.
[Sarilla 2010] Sarilla, S.; Habib, S.Y.; Kravtsov, D.V.; Matafonov, A.; Gailani, D.; Verhamme, I.M. Sucrose octasulfate selectively accelerates thrombin inactivation by heparin cofactor II (2010), J. Biol. Chem., 285, 8278-8289.
[Nicolaes 2010] Nicolaes, G.A.; Bock, P.E.; Segers, K.; Wildhagen, K.C.; Dahlback, B.; Rosing, J. Inhibition of thrombin formation by active site Ser360 to Ala-substituted activated protein C (2010), J. Biol. Chem., 30, 22890-22900.
[Chen 2010] Chen, H.T.; Tsou, H.K.; Tsai, C.H.; Kuo, C.C.; Chiang, Y.K.; Chang, C.H.; Fong, Y.C.; Tang, C.H. Thrombin enhanced migration and MMPs expression of human chondrosarcoma cells involves PAR receptor signaling pathway (2010), J. Cell. Physiol., 223, 737-745.
[Bae 2010a] Bae, J.S.; Kim, I.S.; Rezaie, A.R. Thrombin down-regulates the TGF-beta-mediated synthesis of collagen and fibronectin by human proximal tubule epithelial cells through the EPCR-dependent activation of PAR-1 (2010), J. Cell. Physiol., 225, 233-239.
[Nicolotti 2010] Nicolotti, O.; Giangreco, I.; Miscioscia, T.F.; Convertino, M.; Leonetti, F.; Pisani, L.; Carotti, A. Screening of benzamidine-based thrombin inhibitors via a linear interaction energy in continuum electrostatics model (2010), J. Comput. Aided Mol. Des., 24, 117-129.
[Nilsson 2009] Nilsson, M.; Haemaelaeinen, M.; Ivarsson, M.; Gottfries, J.; Xue, Y.; Hansson, S.; Isaksson, R.; Fex, T. Compounds binding to the S2-S3 pockets of thrombin (2009), J. Med. Chem., 52, 2708-2715.
[Lu 2010] Lu, T.; Markotan, T.; Ballentine, S.K.; Giardino, E.C.; Spurlino, J.; Crysler, C.S.; Brown, K.; Maryanoff, B.E.; Tomczuk, B.E.; Damiano, B.P.; Shukla, U.; End, D.; Andrade-Gordon, P.; Bone, R.F.; Player, M.R. Discovery and clinical evaluation of 1-{N-[2-(amidinoaminooxy)ethyl]amino}carbonylmethyl-6-methyl-3-[2,2-difluoro-2-phenylethylamino]pyrazinone (RWJ-671818), a thrombin inhibitor with an oxyguanidine P1 motif (2010), J. Med. Chem., 53, 1843-1856.
[Muley 2010] Muley, L.; Baum, B.; Smolinski, M.; Freindorf, M.; Heine, A.; Klebe, G.; Hangauer, D.G. Enhancement of hydrophobic interactions and hydrogen bond strength by cooperativity: synthesis, modeling, and molecular dynamics simulations of a congeneric series of thrombin inhibitors (2010), J. Med. Chem., 53, 2126-2135.
[Baum 2009] Baum, B.; Muley, L.; Heine, A.; Smolinski, M.; Hangauer, D.; Klebe, G. Think twice: understanding the high potency of bis(phenyl)methane inhibitors of thrombin (2009), J. Mol. Biol., 391, 552-564.
[Cuerrier 2009] Cuerrier, C.M.; Gagner, A.; Lebel, R.; Gobeil, F.; Grandbois, M. Effect of thrombin and bradykinin on endothelial cell mechanical properties monitored through membrane deformation (2009), J. Mol. Recognit., 22, 389-396.
[Thevenet 2009] Thevenet, J.; Angelillo-Scherrer, A.; Price, M.; Hirt, L. Coagulation factor Xa activates thrombin in ischemic neural tissue (2009), J. Neurochem., 111, 828-836.
[Werthmann 2009] Werthmann, R.C.; von Hayn, K.; Nikolaev, V.O.; Lohse, M.J.; Buenemann, M. Real-time monitoring of cAMP levels in living endothelial cells: thrombin transiently inhibits adenylyl cyclase 6 (2009), J. Physiol., 587, 4091-4104.
[Adjemian 2010] Adjemian, J.; Anne, A.; Cauet, G.; Demaille, C. Cleavage-sensing redox peptide monolayers for the rapid measurement of the proteolytic activity of trypsin and alpha-thrombin enzymes (2010), Langmuir, 26, 10347-10356.
[Wang 2009] Wang, Z.; Kong, L.; Kang, J.; Morgan, J.H.; Shillcutt, S.D.; Robinson, J.S.; Nakayama, D.K. Thrombin stimulates mitogenesis in pig cerebrovascular smooth muscle cells involving activation of pro-matrix metalloproteinase-2 (2009), Neurosci. Lett., 451, 199-203.
[Argueelles 2010] Argueelles, S.; Herrera, A.J.; Carreno-Mueller, E.; de Pablos, R.M.; Villaran, R.F.; Espinosa-Oliva, A.M.; Machado, A.; Cano, J. Degeneration of dopaminergic neurons induced by thrombin injection in the substantia nigra of the rat is enhanced by dexamethasone: role of monoamine oxidase enzyme (2010), Neurotoxicology, 31, 55-66.
[Robert 2009] Robert, S.; Ghiotto, J.; Pirotte, B.; David, J.L.; Masereel, B.; Pochet, L.; Dogne, J.M. Is thrombin generation the new rapid, reliable and relevant pharmacological tool for the development of anticoagulant drugs? (2009), Pharmacol. Res., 59, 160-166.
[Papareddy 2010] Papareddy, P.; Rydengard, V.; Pasupuleti, M.; Walse, B.; Moergelin, M.; Chalupka, A.; Malmsten, M.; Schmidtchen, A. Proteolysis of human thrombin generates novel host defense peptides (2010), PLoS Pathog., 6, e1000857.
[Grade 2010] Grade, S.; Agasse, F.; Bernardino, L.; Silva, C.G.; Cortes, L.; Malva, J.O. Functional identification of neural stem cell-derived oligodendrocytes by means of calcium transients elicited by thrombin (2010), Rejuvenation Res., 13, 27-37.
[Zheng 2010] Zheng, J.; Cheng, G.F.; He, P.G.; Fang, Y.Z. An aptamer-based assay for thrombin via structure switch based on gold nanoparticles and magnetic nanoparticles (2010), Talanta, 80, 1868-1872.
[Leoncini 2009] Leoncini, G.; Signorello, M.G.; Segantin, A.; Giacobbe, E.; Armani, U.; Piana, A.; Camicione, P. In retinal vein occlusion platelet response to thrombin is increased (2009), Thromb. Res., 124, e48-e55.
[Bae 2010b] Bae, J.S.; Rezaie, A.R. Thrombin and activated protein C inhibit the expression of secretory group IIA phospholipase A2 in the TNF-alpha-activated endothelial cells by EPCR and PAR-1 dependent mechanisms (2010), Thromb. Res., 125, e9-e15.
[Christersson 2010] Christersson, C.; Johnell, M.; Siegbahn, A. The influence of direct thrombin inhibitors on the formation of platelet-leukocyte aggregates and tissue factor expression (2010), Thromb. Res., 126, e327-e333.
[Osipov 2010] Osipov, A.V.; Filkin, S.Y.; Makarova, Y.V.; Tsetlin, V.I.; Utkin, Y.N. A new type of thrombin inhibitor, noncytotoxic phospholipase A2, from the Naja haje cobra venom (2010), Toxicon, 55, 186-194.
[Russo Krauss 2010] Russo Krauss, I.; Merlino, A.; Randazzo, A.; Mazzarella, L.; Sica, F. Crystallization and preliminary X-ray analysis of the complex of human alpha-thrombin with a modified thrombin-binding aptamer (2010), Acta Crystallogr. Sect. F, 66, 961-963.
[Zavyalova 2012] Zavyalova, E.G.; Protopopova, A.D.; Yaminsky, I.V.; Kopylov, A.M. Kinetic characterization of inhibition of human thrombin with DNA aptamers by turbidimetric assay (2012), Anal. Biochem., 421, 234-239.
[Kasetty 2011] Kasetty, G.; Papareddy, P.; Kalle, M.; Rydengard, V.; Moergelin, M.; Albiger, B.; Malmsten, M.; Schmidtchen, A. Structure-activity studies and therapeutic potential of host defense peptides of human thrombin (2011), Antimicrob. Agents Chemother., 55, 2880-2890.
[Wu 2011] Wu, G.; Deng, X.; Li, X.; Wang, X.; Wang, S.; Xu, H. Application of immobilized thrombin for production of S-thanatin expressed in Escherichia coli (2011), Appl. Microbiol. Biotechnol., 92, 85-93.
[Dangwal 2011] Dangwal, S.; Rauch, B.H.; Gensch, T.; Dai, L.; Bretschneider, E.; Vogelaar, C.F.; Schroer, K.; Rosenkranz, A.C. High glucose enhances thrombin responses via protease-activated receptor-4 in human vascular smooth muscle cells (2011), Arterioscler. Thromb. Vasc. Biol., 31, 624-633.
[Kawanami 2011] Kawanami, D.; Matoba, K.; Kanazawa, Y.; Ishizawa, S.; Yokota, T.; Utsunomiya, K. Thrombin induces MCP-1 expression through Rho-kinase and subsequent p38MAPK/NF-kappaB signaling pathway activation in vascular endothelial cells (2011), Biochem. Biophys. Res. Commun., 411, 798-803.
[Parrales 2011] Parrales, A.; Lopez, E.; Lopez-Colome, A.M. Thrombin activation of PI3K/PDK1/Akt signaling promotes cyclin D1 upregulation and RPE cell proliferation (2011), Biochim. Biophys. Acta, 1813, 1758-1766.
[Siles 2011] Siles, R.; Kawasaki, Y.; Ross, P.; Freire, E. Synthesis and biochemical evaluation of triazole/tetrazole-containing sulfonamides against thrombin and related serine proteases (2011), Bioorg. Med. Chem. Lett., 21, 5305-5309.
[Choi 2011] Choi, S.H.; Smith, S.A.; Morrissey, J.H. Polyphosphate is a cofactor for the activation of factor XI by thrombin (2011), Blood, 118, 6963-6970.
[Hsu 2011] Hsu, C.L.; Chang, H.T.; Chen, C.T.; Wei, S.C.; Shiang, Y.C.; Huang, C.C. Highly efficient control of thrombin activity by multivalent nanoparticles (2011), Chemistry, 17, 10994-11000.
[Marino 2010] Marino, F.; Pelc, L.A.; Vogt, A.; Gandhi, P.S.; Di Cera, E. Engineering thrombin for selective specificity toward protein C and PAR1 (2010), J. Biol. Chem., 285, 19145-19152.
[Burch 2010] Burch, M.L.; Ballinger, M.L.; Yang, S.N.; Getachew, R.; Itman, C.; Loveland, K.; Osman, N.; Little, P.J. Thrombin stimulation of proteoglycan synthesis in vascular smooth muscle is mediated by protease-activated receptor-1 transactivation of the transforming growth factor beta type I receptor (2010), J. Biol. Chem., 285, 26798-26805.
[Delekta 2010] Delekta, P.C.; Apel, I.J.; Gu, S.; Siu, K.; Hattori, Y.; McAllister-Lucas, L.M.; Lucas, P.C. Thrombin-dependent NF-kappaB activation and monocyte/endothelial adhesion are mediated by the CARMA3/Bcl10/MALT1 signalosome (2010), J. Biol. Chem., 285, 41432-41442.
[Lin 2011] Lin, C.H.; Cheng, H.W.; Ma, H.P.; Wu, C.H.; Hong, C.Y.; Chen, B.C. Thrombin induces NF-kappaB activation and IL-8/CXCL8 expression in lung epithelial cells by a Rac1-dependent PI3K/Akt pathway (2011), J. Biol. Chem., 286, 10483-10494.
[Kerk 2010] Kerk, N.; Strozyk, E.A.; Poeppelmann, B.; Schneider, S.W. The mechanism of melanoma-associated thrombin activity and von Willebrand factor release from endothelial cells (2010), J. Invest. Dermatol., 130, 2259-2268.
[Kwong 2010] Kwong, K.; Nassenstein, C.; de Garavilla, L.; Meeker, S.; Undem, B.J. Thrombin and trypsin directly activate vagal C-fibres in mouse lung via protease-activated receptor-1 (2010), J. Physiol., 588, 1171-1177.
[Koh 2011] Koh, C.Y.; Kumar, S.; Kazimirova, M.; Nuttall, P.A.; Radhakrishnan, U.P.; Kim, S.; Jagadeeswaran, P.; Imamura, T.; Mizuguchi, J.; Iwanaga, S.; Swaminathan, K.; Kini, R.M. Crystal structure of thrombin in complex with s-variegin: insights of a novel mechanism of inhibition and design of tunable thrombin inhibitors (2011), PLoS ONE, 6, e26367.
[Liu 2010] Liu, L.; Ma, H.; Yang, N.; Tang, Y.; Guo, J.; Tao, W.; Duan, J. A series of natural flavonoids as thrombin inhibitors: structure-activity relationships (2010), Thromb. Res., 126, e365-e378.
[Liu 2015] Liu, Y.; Liu, N.; Ma, X.; Li, X.; Ma, J.; Li, Y.; Zhou, Z.; Gao, Z. Highly specific detection of thrombin using an aptamer-based suspension array and the interaction analysis via microscale thermophoresis (2015), Analyst, 140, 2762.
[Newell-Caito 2012] Newell-Caito, J.L.; Griffiths, A.E.; Fay, P.J. P3-P3' residues flanking scissile bonds in factor VIII modulate rates of substrate cleavage and procofactor activation by thrombin (2012), Biochemistry, 51, 3451-3459.
[Winquist 2013] Winquist, J.; Geschwindner, S.; Xue, Y.; Gustavsson, L.; Musil, D.; Deinum, J.; Danielson, U.H. Identification of structural-kinetic and structural-thermodynamic relationships for thrombin inhibitors (2013), Biochemistry, 52, 613-626.
[Zhang 2014] Zhang, Y.; Li, X.; Zou, R.; Xue, Y.; Lou, X.; He, M. Bovine thrombin enhances the efficiency and specificity of polymerase chain reaction (2014), Biotechniques, 57, 289-294.
[Malovichko 2013] Malovichko, M.; Sabo, T.; Maurer, M. Ligand binding to anion-binding exosites regulates conformational properties of thrombin (2013), J. Biol. Chem., 288, 8667-8678.
[Gallwitz 2012] Gallwitz, M.; Enoksson, M.; Thorpe, M.; Hellman, L. The extended cleavage specificity of human thrombin (2012), PLoS ONE, 7, e31756.
[Zavyalova 2015] Zavyalova, E.; Kopylov, A. Multiple inhibitory kinetics reveal an allosteric interplay among thrombin functional sites (2015), Thromb. Res., 135, 212-216.
[Plavsa 2018] Plavsa, J.J.; Rezacova, P.; Kugler, M.; Pachl, P.; Brynda, J.; Voburka, Z.; Celic, A.; Petri, E.T.; Skerlova, J. In situ proteolysis of an N-terminal His tag with thrombin improves the diffraction quality of human aldo-keto reductase 1C3 crystals (2018), Acta Crystallogr. Sect. F, 74, 300-306 .
[Robertson 2016] Robertson, A.L.; Headey, S.J.; Ng, N.M.; Wijeyewickrema, L.C.; Scanlon, M.J.; Pike, R.N.; Bottomley, S.P. Protein unfolding is essential for cleavage within the alpha-helix of a model protein substrate by the serine protease, thrombin (2016), Biochimie, 122, 227-234 .
[Li 2018] Li, A.; Zhang, C.; Wang, J.; Wang, J.; Jiang, H.; Li, J.; Ma, X.; Zhang, W.; Lu, Y. Cloning, expression, purification and bioactivity evaluation of a thrombin-like enzyme from Deinagkistrodon acutus venom gland library (2018), Biotechnol. Lett., 40, 93-102 .
[Dolot 2018] Dolot, R.; Lam, C.H.; Sierant, M.; Zhao, Q.; Liu, F.W.; Nawrot, B.; Egli, M.; Yang, X. Crystal structures of thrombin in complex with chemically modified thrombin DNA aptamers reveal the origins of enhanced affinity (2018), Nucleic Acids Res., 46, 4819-4830 .
[Chahal 2015] Chahal, G.; Thorpe, M.; Hellman, L. The importance of exosite interactions for substrate cleavage by human thrombin (2015), PLoS ONE, 10, e0129511 .
[Arumugam 2016] Arumugam, J.; Bukkapatnam, S.T.; Narayanan, K.R.; Srinivasa, A.R. Random forests are able to identify differences in clotting dynamics from kinetic models of thrombin generation (2016), PLoS ONE, 11, e0153776 .